MNXR198756: reaction in the MetaNetX namespace

Reaction: 2 H(+) + 2 C-terminal proteinogenic amino-acid residue = a protein + H2O
Mass and charge balanced.
Compounds:
- H(+) (MNXM1; mnx:PROTON), H, charge 1, SMILES [H+]
- C-terminal proteinogenic amino-acid residue (MNXM729060; chebi:90782), C2H2NO2*2, charge -1, SMILES [*]N[C@@H]([*])C(=O)[O-]
- a protein (MNXM733323; metacycM:General-Protein-Substrates), C4H4N2O3*4, charge 0, SMILES [*]N[C@@H]([*])C(=O)N[C@@H]([*])C(=O)O[*]
- H2O (WATER; mnx:WATER), H2O, charge 0, SMILES [H]O[H]
EC numbers: 3.4.11; 3.4.21; 3.4.21.10 (acrosin); 3.4.21.100 (sedolisin); 3.4.21.102 (C-terminal processing peptidase); 3.4.21.103 (physarolisin); 3.4.21.106 (hepsin); 3.4.21.107 (peptidase Do); 3.4.21.108 (HtrA2 peptidase); 3.4.21.112 (site-1 protease); 3.4.21.117 (stratum corneum chymotryptic enzyme); 3.4.21.118 (kallikrein 8); 3.4.21.12 (alpha-lytic endopeptidase); 3.4.21.20 (cathepsin G); 3.4.21.25 (cucumisin); 3.4.21.26 (prolyl oligopeptidase); 3.4.21.34 (plasma kallikrein); 3.4.21.35 (tissue kallikrein); 3.4.21.36 (pancreatic elastase); 3.4.21.37 (leukocyte elastase); 3.4.21.39 (chymase); 3.4.21.48 (cerevisin); 3.4.21.49 (hypodermin C); 3.4.21.50 (lysyl endopeptidase); 3.4.21.57 (leucyl endopeptidase); 3.4.21.59 (tryptase); 3.4.21.61 (kexin); 3.4.21.62 (subtilisin); 3.4.21.63 (oryzin); 3.4.21.64 (peptidase K); 3.4.21.65 (thermomycolin); 3.4.21.66 (thermitase); 3.4.21.67 (endopeptidase So); 3.4.21.70 (pancreatic endopeptidase E); 3.4.21.71 (pancreatic elastase II); 3.4.21.76 (myeloblastin); 3.4.21.78 (granzyme A); 3.4.21.79 (granzyme B); 3.4.21.80 (streptogrisin A); 3.4.21.81 (streptogrisin B); 3.4.21.82 (glutamyl endopeptidase II); 3.4.21.90 (togavirin); 3.4.21.91 (flavivirin); 3.4.21.93 (proprotein convertase 1); 3.4.21.94 (proprotein convertase 2); 3.4.21.96 (lactocepin); 3.4.21.97 (assemblin); 3.4.21.99 (spermosin); 3.4.21.e; 3.4.22.1 (cathepsin B); 3.4.22.10 (streptopain); 3.4.22.15 (cathepsin L); 3.4.22.16 (cathepsin H); 3.4.22.2 (papain); 3.4.22.27 (cathepsin S); 3.4.22.3 (ficain); 3.4.22.30 (caricain); 3.4.22.31 (ananain); 3.4.22.32 (stem bromelain); 3.4.22.33 (fruit bromelain); 3.4.22.34 (legumain); 3.4.22.35 (histolysain); 3.4.22.37 (gingipain R); 3.4.22.38 (cathepsin K); 3.4.22.39 (adenain); 3.4.22.41 (cathepsin F); 3.4.22.42 (cathepsin O); 3.4.22.43 (cathepsin V); 3.4.22.44 (nuclear-inclusion-a endopeptidase); 3.4.22.46 (L-peptidase); 3.4.22.48 (staphopain); 3.4.22.50 (V-cath endopeptidase); 3.4.22.51 (cruzipain); 3.4.22.52 (calpain-1); 3.4.22.6 (chymopapain); 3.4.22.67 (zingipain); 3.4.22.7 (asclepain); 3.4.22.8 (clostripain); 3.4.23.1 (pepsin A); 3.4.23.12 (nepenthesin); 3.4.23.16 (HIV-1 retropepsin); 3.4.23.18 (aspergillopepsin I); 3.4.23.19 (aspergillopepsin II); 3.4.23.2 (pepsin B); 3.4.23.20 (penicillopepsin); 3.4.23.21 (rhizopuspepsin); 3.4.23.22 (endothiapepsin); 3.4.23.23 (mucorpepsin); 3.4.23.24 (candidapepsin); 3.4.23.25 (saccharopepsin); 3.4.23.26 (rhodotorulapepsin); 3.4.23.28 (acrocylindropepsin); 3.4.23.29 (polyporopepsin); 3.4.23.3 (gastricsin); 3.4.23.30 (pycnoporopepsin); 3.4.23.31 (scytalidopepsin A); 3.4.23.32 (scytalidopepsin B); 3.4.23.34 (cathepsin E); 3.4.23.40 (phytepsin); 3.4.23.41 (yapsin 1); 3.4.23.42 (thermopsin); 3.4.23.44 (nodavirus endopeptidase); 3.4.23.47 (HIV-2 retropepsin); 3.4.23.49 (omptin); 3.4.23.5 (cathepsin D); 3.4.24; 3.4.24.1 (atrolysin A); 3.4.24.11 (neprilysin); 3.4.24.12 (envelysin); 3.4.24.15 (thimet oligopeptidase); 3.4.24.17 (stromelysin 1); 3.4.24.18 (meprin A); 3.4.24.20 (peptidyl-Lys metalloendopeptidase); 3.4.24.21 (astacin); 3.4.24.22 (stromelysin 2); 3.4.24.23 (matrilysin); 3.4.24.24 (gelatinase A); 3.4.24.25 (vibriolysin); 3.4.24.27 (thermolysin); 3.4.24.28 (bacillolysin); 3.4.24.29 (aureolysin); 3.4.24.30 (coccolysin); 3.4.24.31 (mycolysin); 3.4.24.33 (peptidyl-Asp metalloendopeptidase); 3.4.24.34 (neutrophil collagenase); 3.4.24.35 (gelatinase B); 3.4.24.36 (leishmanolysin); 3.4.24.37 (saccharolysin); 3.4.24.38 (gametolysin); 3.4.24.39 (deuterolysin); 3.4.24.40 (serralysin); 3.4.24.41 (atrolysin B); 3.4.24.42 (atrolysin C); 3.4.24.43 (atroxase); 3.4.24.44 (atrolysin E); 3.4.24.45 (atrolysin F); 3.4.24.46 (adamalysin); 3.4.24.47 (horrilysin); 3.4.24.48 (ruberlysin); 3.4.24.49 (bothropasin); 3.4.24.50 (bothrolysin); 3.4.24.51 (ophiolysin); 3.4.24.52 (trimerelysin I); 3.4.24.53 (trimerelysin II); 3.4.24.54 (mucrolysin); 3.4.24.55 (pitrilysin); 3.4.24.6 (leucolysin); 3.4.24.60 (dactylysin); 3.4.24.61 (nardilysin); 3.4.24.62 (magnolysin); 3.4.24.63 (meprin B); 3.4.24.65 (macrophage elastase); 3.4.24.66 (choriolysin L); 3.4.24.67 (choriolysin H); 3.4.24.69 (bontoxilysin); 3.4.24.72 (fibrolase); 3.4.24.73 (jararhagin); 3.4.24.74 (fragilysin); 3.4.24.76 (flavastacin); 3.4.24.77 (snapalysin); 3.4.24.78 (GPR endopeptidase); 3.4.24.81 (ADAM10 endopeptidase); 3.4.24.83 (anthrax lethal factor endopeptidase); 3.4.24.85 (S2P endopeptidase); 3.4.25.1 (proteasome endopeptidase complex); 3.4.26.b

The same reaction in each source database:
- MetaCyc 3.4.21.10-RXN: a protein + H2O => 2 a peptide + 2 H+
- MetaCyc 3.4.21.100-RXN: H2O + a protein => 2 a peptide + 2 H+
- MetaCyc 3.4.21.102-RXN: a protein + H2O => 2 a peptide + 2 H+
- MetaCyc 3.4.21.106-RXN: a protein + H2O => 2 a peptide + 2 H+
- MetaCyc 3.4.21.107-RXN: H2O + a protein => 2 a peptide + 2 H+
- MetaCyc 3.4.21.108-RXN: H2O + a protein => 2 a peptide
- MetaCyc 3.4.21.112-RXN: H2O + a protein => 2 a peptide + 2 H+
- MetaCyc 3.4.21.117-RXN: a protein + H2O => 2 a peptide + 2 H+
- MetaCyc 3.4.21.118-RXN: a protein + H2O => 2 a peptide + 2 H+
- MetaCyc 3.4.21.12-RXN: a protein + H2O => 2 a peptide + 2 H+
- MetaCyc 3.4.21.20-RXN: H2O + a protein => 2 a peptide + 2 H+
- MetaCyc 3.4.21.25-RXN: H2O + a protein => 2 a peptide + 2 H+
- MetaCyc 3.4.21.26-RXN: a protein + H2O => 2 a peptide + 2 H+
- MetaCyc 3.4.21.34-RXN: a protein + H2O => 2 a peptide + 2 H+
- MetaCyc 3.4.21.35-RXN: H2O + a protein => 2 a peptide + 2 H+
- MetaCyc 3.4.21.36-RXN: a protein + H2O => 2 a peptide + 2 H+
- MetaCyc 3.4.21.37-RXN: a protein + H2O => 2 a peptide + 2 H+
- MetaCyc 3.4.21.39-RXN: H2O + a protein => 2 a peptide + 2 H+
- MetaCyc 3.4.21.48-RXN: a protein + H2O => 2 a peptide + 2 H+
- MetaCyc 3.4.21.49-RXN: a protein + H2O => 2 a peptide + 2 H+
- MetaCyc 3.4.21.50-RXN: a protein + H2O => 2 a peptide + 2 H+
- MetaCyc 3.4.21.57-RXN: a protein + H2O => 2 a peptide + 2 H+
- MetaCyc 3.4.21.59-RXN: H2O + a protein => 2 a peptide + 2 H+
- MetaCyc 3.4.21.61-RXN: H2O + a protein => 2 a peptide + 2 H+
- MetaCyc 3.4.21.62-RXN: H2O + a protein => 2 a peptide + 2 H+
- MetaCyc 3.4.21.63-RXN: a protein + H2O => 2 a peptide + 2 H+
- MetaCyc 3.4.21.64-RXN: H2O + a protein => 2 a peptide + 2 H+
- MetaCyc 3.4.21.65-RXN: H2O + a protein => 2 a peptide + 2 H+
- MetaCyc 3.4.21.66-RXN: a protein + H2O => 2 a peptide + 2 H+
- MetaCyc 3.4.21.67-RXN: a protein + H2O => 2 a peptide + 2 H+
- MetaCyc 3.4.21.70-RXN: H2O + a protein => 2 a peptide + 2 H+
- MetaCyc 3.4.21.71-RXN: a protein + H2O => 2 a peptide + 2 H+
- MetaCyc 3.4.21.76-RXN: H2O + a protein => 2 a peptide + 2 H+
- MetaCyc 3.4.21.78-RXN: a protein + H2O => 2 a peptide + 2 H+
- MetaCyc 3.4.21.79-RXN: H2O + a protein => 2 a peptide + 2 H+
- MetaCyc 3.4.21.80-RXN: H2O + a protein => 2 a peptide + 2 H+
- MetaCyc 3.4.21.81-RXN: H2O + a protein => 2 a peptide + 2 H+
- MetaCyc 3.4.21.82-RXN: a protein + H2O => 2 a peptide + 2 H+
- MetaCyc 3.4.21.87-RXN: H2O + a protein => 2 a peptide
- MetaCyc 3.4.21.90-RXN: a protein + H2O => 2 a peptide + 2 H+
- MetaCyc 3.4.21.91-RXN: H2O + a protein => 2 a peptide + 2 H+
- MetaCyc 3.4.21.93-RXN: a protein + H2O => 2 a peptide + 2 H+
- MetaCyc 3.4.21.94-RXN: H2O + a protein => 2 a peptide + 2 H+
- MetaCyc 3.4.21.96-RXN: a protein + H2O => 2 a peptide + 2 H+
- MetaCyc 3.4.21.97-RXN: a protein + H2O => 2 a peptide + 2 H+
- MetaCyc 3.4.21.99-RXN: a protein + H2O => 2 a peptide + 2 H+
- MetaCyc 3.4.22.1-RXN: a protein + H2O => 2 a peptide + 2 H+
- MetaCyc 3.4.22.10-RXN: H2O + a protein => 2 a peptide + 2 H+
- MetaCyc 3.4.22.15-RXN: a protein + H2O => 2 a peptide + 2 H+
- MetaCyc 3.4.22.16-RXN: H2O + a protein => 2 a peptide + 2 H+
- MetaCyc 3.4.22.17-RXN: H2O + a protein => 2 a peptide + 2 H+
- MetaCyc 3.4.22.2-RXN: H2O + a protein => 2 a peptide
- MetaCyc 3.4.22.27-RXN: H2O + a protein => 2 a peptide + 2 H+
- MetaCyc 3.4.22.3-RXN: a protein + H2O => 2 a peptide + 2 H+
- MetaCyc 3.4.22.30-RXN: H2O + a protein => 2 a peptide + 2 H+
- MetaCyc 3.4.22.31-RXN: a protein + H2O => 2 a peptide + 2 H+
- MetaCyc 3.4.22.32-RXN: a protein + H2O => 2 a peptide + 2 H+
- MetaCyc 3.4.22.33-RXN: H2O + a protein => 2 a peptide + 2 H+
- MetaCyc 3.4.22.34-RXN: a protein + H2O => 2 a peptide + 2 H+
- MetaCyc 3.4.22.35-RXN: a protein + H2O => 2 a peptide + 2 H+
- MetaCyc 3.4.22.37-RXN: H2O + a protein => 2 a peptide + 2 H+
- MetaCyc 3.4.22.38-RXN: a protein + H2O => 2 a peptide + 2 H+
- MetaCyc 3.4.22.39-RXN: H2O + a protein => 2 a peptide + 2 H+
- MetaCyc 3.4.22.41-RXN: a protein + H2O => 2 a peptide + 2 H+
- MetaCyc 3.4.22.42-RXN: H2O + a protein => 2 a peptide + 2 H+
- MetaCyc 3.4.22.43-RXN: H2O + a protein => 2 a peptide + 2 H+
- MetaCyc 3.4.22.44-RXN: a protein + H2O => 2 a peptide + 2 H+
- MetaCyc 3.4.22.46-RXN: H2O + a protein => 2 a peptide + 2 H+
- MetaCyc 3.4.22.50-RXN: a protein + H2O => 2 a peptide + 2 H+
- MetaCyc 3.4.22.51-RXN: a protein + H2O => 2 a peptide + 2 H+
- MetaCyc 3.4.22.6-RXN: H2O + a protein => 2 a peptide + 2 H+
- MetaCyc 3.4.22.67-RXN: a protein + H2O => 2 a peptide + 2 H+
- MetaCyc 3.4.22.7-RXN: H2O + a protein => 2 a peptide + 2 H+
- MetaCyc 3.4.22.8-RXN: a protein + H2O => 2 a peptide + 2 H+
- MetaCyc 3.4.23.1-RXN: H2O + a protein => 2 a peptide + 2 H+
- MetaCyc 3.4.23.12-RXN: H2O + a protein => 2 a peptide + 2 H+
- MetaCyc 3.4.23.16-RXN: H2O + a protein => 2 a peptide + 2 H+
- MetaCyc 3.4.23.18-RXN: a protein + H2O => 2 a peptide + 2 H+
- MetaCyc 3.4.23.19-RXN: a protein + H2O => 2 a peptide + 2 H+
- MetaCyc 3.4.23.2-RXN: H2O + a protein => 2 a peptide + 2 H+
- MetaCyc 3.4.23.20-RXN: a protein + H2O => 2 a peptide + 2 H+
- MetaCyc 3.4.23.21-RXN: a protein + H2O => 2 a peptide + 2 H+
- MetaCyc 3.4.23.22-RXN: H2O + a protein => 2 a peptide + 2 H+
- MetaCyc 3.4.23.23-RXN: a protein + H2O => 2 a peptide + 2 H+
- MetaCyc 3.4.23.24-RXN: a protein + H2O => 2 a peptide + 2 H+
- MetaCyc 3.4.23.25-RXN: H2O + a protein => 2 a peptide + 2 H+
- MetaCyc 3.4.23.26-RXN: H2O + a protein => 2 a peptide + 2 H+
- MetaCyc 3.4.23.27-RXN: a protein + H2O => 2 a peptide + 2 H+
- MetaCyc 3.4.23.28-RXN: H2O + a protein => 2 a peptide + 2 H+
- MetaCyc 3.4.23.29-RXN: H2O + a protein => 2 a peptide + 2 H+
- MetaCyc 3.4.23.3-RXN: a protein + H2O => 2 a peptide + 2 H+
- MetaCyc 3.4.23.30-RXN: H2O + a protein => 2 a peptide + 2 H+
- MetaCyc 3.4.23.31-RXN: H2O + a protein => 2 a peptide + 2 H+
- MetaCyc 3.4.23.32-RXN: a protein + H2O => 2 a peptide + 2 H+
- MetaCyc 3.4.23.34-RXN: a protein + H2O => 2 a peptide + 2 H+
- MetaCyc 3.4.23.40-RXN: a protein + H2O => 2 a peptide + 2 H+
- MetaCyc 3.4.23.41-RXN: a protein + H2O => 2 a peptide + 2 H+
- MetaCyc 3.4.23.42-RXN: H2O + a protein => 2 a peptide + 2 H+
- MetaCyc 3.4.23.44-RXN: a protein + H2O => 2 a peptide + 2 H+
- MetaCyc 3.4.23.5-RXN: H2O + a protein => 2 a peptide + 2 H+
- MetaCyc 3.4.24.1-RXN: a protein + H2O => 2 a peptide + 2 H+
- MetaCyc 3.4.24.11-RXN: H2O + a protein => 2 a peptide + 2 H+
- MetaCyc 3.4.24.12-RXN: H2O + a protein => 2 a peptide + 2 H+
- MetaCyc 3.4.24.15-RXN: H2O + a protein => 2 a peptide + 2 H+
- MetaCyc 3.4.24.17-RXN: a protein + H2O => 2 a peptide + 2 H+
- MetaCyc 3.4.24.18-RXN: H2O + a protein => 2 a peptide + 2 H+
- MetaCyc 3.4.24.20-RXN: a protein + H2O => 2 a peptide + 2 H+
- MetaCyc 3.4.24.21-RXN: H2O + a protein => 2 a peptide + 2 H+
- MetaCyc 3.4.24.22-RXN: H2O + a protein => 2 a peptide + 2 H+
- MetaCyc 3.4.24.23-RXN: a protein + H2O => 2 a peptide + 2 H+
- MetaCyc 3.4.24.24-RXN: H2O + a protein => 2 a peptide + 2 H+
- MetaCyc 3.4.24.25-RXN: H2O + a protein => 2 a peptide + 2 H+
- MetaCyc 3.4.24.27-RXN: H2O + a protein => 2 a peptide + 2 H+
- MetaCyc 3.4.24.28-RXN: H2O + a protein => 2 a peptide + 2 H+
- MetaCyc 3.4.24.29-RXN: a protein + H2O => 2 a peptide + 2 H+
- MetaCyc 3.4.24.30-RXN: H2O + a protein => 2 a peptide + 2 H+
- MetaCyc 3.4.24.31-RXN: a protein + H2O => 2 a peptide + 2 H+
- MetaCyc 3.4.24.33-RXN: H2O + a protein => 2 a peptide + 2 H+
- MetaCyc 3.4.24.34-RXN: a protein + H2O => 2 a peptide + 2 H+
- MetaCyc 3.4.24.35-RXN: a protein + H2O => 2 a peptide + 2 H+
- MetaCyc 3.4.24.36-RXN: H2O + a protein => 2 a peptide + 2 H+
- MetaCyc 3.4.24.37-RXN: H2O + a protein => 2 a peptide + 2 H+
- MetaCyc 3.4.24.38-RXN: a protein + H2O => 2 a peptide + 2 H+
- MetaCyc 3.4.24.39-RXN: H2O + a protein => 2 a peptide + 2 H+
- MetaCyc 3.4.24.40-RXN: H2O + a protein => 2 a peptide + 2 H+
- MetaCyc 3.4.24.41-RXN: a protein + H2O => 2 a peptide + 2 H+
- MetaCyc 3.4.24.42-RXN: a protein + H2O => 2 a peptide + 2 H+
- MetaCyc 3.4.24.43-RXN: H2O + a protein => 2 a peptide + 2 H+
- MetaCyc 3.4.24.44-RXN: a protein + H2O => 2 a peptide + 2 H+
- MetaCyc 3.4.24.45-RXN: a protein + H2O => 2 a peptide + 2 H+
- MetaCyc 3.4.24.46-RXN: H2O + a protein => 2 a peptide + 2 H+
- MetaCyc 3.4.24.47-RXN: a protein + H2O => 2 a peptide + 2 H+
- MetaCyc 3.4.24.48-RXN: a protein + H2O => 2 a peptide + 2 H+
- MetaCyc 3.4.24.49-RXN: H2O + a protein => 2 a peptide + 2 H+
- MetaCyc 3.4.24.50-RXN: H2O + a protein => 2 a peptide + 2 H+
- MetaCyc 3.4.24.51-RXN: a protein + H2O => 2 a peptide + 2 H+
- MetaCyc 3.4.24.52-RXN: a protein + H2O => 2 a peptide + 2 H+
- MetaCyc 3.4.24.53-RXN: a protein + H2O => 2 a peptide + 2 H+
- MetaCyc 3.4.24.54-RXN: a protein + H2O => 2 a peptide + 2 H+
- MetaCyc 3.4.24.55-RXN: a protein + H2O => 2 a peptide + 2 H+
- MetaCyc 3.4.24.6-RXN: a protein + H2O => 2 a peptide + 2 H+
- MetaCyc 3.4.24.60-RXN: a protein + H2O => 2 a peptide + 2 H+
- MetaCyc 3.4.24.61-RXN: H2O + a protein => 2 a peptide + 2 H+
- MetaCyc 3.4.24.62-RXN: a protein + H2O => 2 a peptide + 2 H+
- MetaCyc 3.4.24.63-RXN: a protein + H2O => 2 a peptide + 2 H+
- MetaCyc 3.4.24.65-RXN: a protein + H2O => 2 a peptide + 2 H+
- MetaCyc 3.4.24.66-RXN: a protein + H2O => 2 a peptide + 2 H+
- MetaCyc 3.4.24.67-RXN: H2O + a protein => 2 a peptide + 2 H+
- MetaCyc 3.4.24.69-RXN: a protein + H2O => 2 a peptide + 2 H+
- MetaCyc 3.4.24.72-RXN: a protein + H2O => 2 a peptide + 2 H+
- MetaCyc 3.4.24.73-RXN: a protein + H2O => 2 a peptide + 2 H+
- MetaCyc 3.4.24.74-RXN: a protein + H2O => 2 a peptide + 2 H+
- MetaCyc 3.4.24.76-RXN: a protein + H2O => 2 a peptide + 2 H+
- MetaCyc 3.4.24.77-RXN: a protein + H2O => 2 a peptide + 2 H+
- MetaCyc 3.4.24.83-RXN: a protein + H2O => 2 a peptide + 2 H+
- MetaCyc 3.4.25.1-RXN: H2O + a protein => 2 a peptide + 2 H+
- MetaCyc RXN-11694: H2O + a protein => 2 a peptide + 2 H+
- MetaCyc RXN-11699: H2O + a protein => 2 a peptide
- MetaCyc RXN-12014: H2O + a protein => 2 a peptide
- MetaCyc RXN-12015: H2O + a protein => 2 a peptide
- MetaCyc RXN-12018: H2O + a protein => 2 a peptide
- MetaCyc RXN-24098: a protein + H2O => 2 a peptide + 2 H+
- MetaCyc RXN-24099: a protein + H2O => 2 a peptide + 2 H+
- MetaCyc RXN0-3182: a protein + H2O => 2 a peptide + 2 H+
- MetaCyc RXN0-3221: a protein + H2O => 2 a peptide + 2 H+
- MetaCyc RXN0-5103: H2O + a protein => 2 a peptide + 2 H+
- MetaCyc RXN0-5195: a protein + H2O => 2 a peptide + 2 H+
